MYLPF: innate immunity interactions
Curated in InnateDB. Organism: Homo sapiens.

- EZH2 interacts with MYLPF (physical association). anti bait coimmunoprecipitation, epithelial cell, prostate gland, PMID 24457600; affinity chromatography technology, PMID 24457600